Published model mus_musculus: Linoleic acid metabolism
Organism: an organism that the file does not name
6 reactions.
The model file names no subsystems; reactions are grouped by the subsystem or pathway that their identifiers have in BiGG, VMH, KEGG or MetaCyc, so a group may be only a fragment of its pathway.

1. 13-HODE:NAD+ oxidoreductase
   13(S)-HODE -> NADH + H+ + 13-OxoODE  (cytosol)

2. Phosphatidylcholine 2-acylhydrolase
   H2O + Phosphatidylcholine -> Linoleate + 1-Acyl-sn-glycero-3-phosphocholine  (cytosol)

3. rxn04861
   NADPH + Oxygen + H+ + Linoleate -> H2O + 9(10)-EpOME  (cytosol)

4. rxn04862
   NADPH + Oxygen + H+ + Linoleate -> H2O + 12(13)-EpOME  (cytosol)

5. Linoleate:oxygen 9-oxidoreductase
   Oxygen + Linoleate -> 9(S)-HPODE  (cytosol)

6. Linoleoyl-CoA,hydrogen-donor:oxygen oxidoreductase
   Oxygen + Reduced acceptor + Linoleate -> 2 H2O + Acceptor + (6Z,9Z,12Z)-Octadecatrienoic acid  (cytosol)